Olive Oil
Mus musculus, Comparative Toxicogenomics Database, MeSH D000069463

Olive Oil analog affects the expression of mRNA:
- Apcs, Bcl2l1, Cel, Cela1, Cela2a, Cela3b, Cfh, Clps, Cpa1, Cpb1, Ctrb1, Cyp17a1, Cyp2b10, Cyp7a1, Ddit4, Dmbt1, Egfr, Fabp5, Fgl1, Gadd45g, Gck, Gpcpd1, Gsta2, Gsta4, Gstm3, Hspa1b, Hspb1, Lcn2, Lepr, Mt1, Mt2, Nnmt, Nr1d1, Orm1, Orm2, Orm3, Pdk4, Pnlip, Pnliprp1, Prg4, Prss2, Qsox1, Ren1, Rnase1, Saa1, Saa2, Scd1, Sdc4, Serpina3n, Sesn1, Sycn (PMID 17349074)

Olive Oil results in decreased expression of mRNA:
- Tgfb1 (PMID 26240151)

Olive Oil results in increased expression of mRNA:
- Tgfb3 (PMID 26240151)

Interactions in context:
- [Olive Oil results in increased abundance of Fatty Acids, Monounsaturated] which results in increased phosphorylation of IRS1 protein (PMID 31672515)

Effects on cell and tissue processes:
- Olive Oil affects collagen biosynthetic process, in Heart (PMID 26240151)
- [Olive Oil results in increased abundance of Fatty Acids, Monounsaturated] which affects fatty acid biosynthetic process, in Plasma (PMID 31672515)
- [[Olive Oil results in increased abundance of Fatty Acids, Monounsaturated] which affects fatty acid biosynthetic process] which results in increased abundance of Fatty Acids, Nonesterified, in Plasma (PMID 31672515)
